Organism: Homo sapiens
Source: CORUM
Cell line: H295R adrenocortical cells
Purification: coimmunoprecipitation; electrophoretic mobility shift assay
Reference: PMID 11897684

Subunits (2):
- NONO (non-POU domain containing octamer binding): Non-POU domain-containing octamer-binding protein
- NR5A1 (nuclear receptor subfamily 5 group A member 1): Steroidogenic factor 1

Complex: NONO-NR5A1 complex
The first 57 bp upstream of the transcription initiation site of the human CYP17 gene are essential for both basal and cAMP-dependent transcription. EMSA showed the formation of three DNA-protein complexes involved in CYP17 gene regulation. The fastest complex contained NR5A1 (SF-1) and NONO, the intermediate complex contained NONO and SFPQ, and the slowest complex contained the NONO-NR5A1-SFPQ complex.
Synonyms: NONO-SP1 complex
Functions: regulation of DNA-templated transcription; steroid biosynthetic process
